Pathway: glycolysis
Organism: Chloroflexus aurantiacus (strain ATCC 29366 / DSM 635 / J-10-fl)

Class: Carbohydrate degradation

Sub-pathway: D-glyceraldehyde 3-phosphate and glycerone phosphate from D-glucose
Step 3 of 4: ATP-dependent 6-phosphofructokinase, gene pfkA (Caur_0258), UniProt A9WCU2, EC 2.7.1.11
  beta-D-fructose 6-phosphate + ATP = beta-D-fructose 1,6-bisphosphate + ADP + H(+) [RHEA:16109]
  Cofactors: Mg(2+)
  Location: Cytoplasm
  Evidence for the pathway: by sequence model

Sub-pathway: D-glyceraldehyde 3-phosphate from glycerone phosphate
Step 1 of 1: Triosephosphate isomerase, gene tpiA (Caur_3825), UniProt P96744, EC 5.3.1.1
  D-glyceraldehyde 3-phosphate = dihydroxyacetone phosphate [RHEA:18585]
  Location: Cytoplasm
  Evidence for the pathway: by sequence model

Sub-pathway: pyruvate from D-glyceraldehyde 3-phosphate
Step 2 of 5: Phosphoglycerate kinase, gene pgk (Caur_2821), UniProt A9WKE4, EC 2.7.2.3
  (2R)-3-phosphoglycerate + ATP = (2R)-3-phospho-glyceroyl phosphate + ADP [RHEA:14801]
  Location: Cytoplasm
  Evidence for the pathway: by sequence model
Step 3 of 5: 2,3-bisphosphoglycerate-independent phosphoglycerate mutase, gene gpmI (Caur_1142), UniProt A9WJ95, EC 5.4.2.12
  (2R)-2-phosphoglycerate = (2R)-3-phosphoglycerate [RHEA:15901]
  Cofactors: Mn(2+)
  Evidence for the pathway: by sequence model
Step 4 of 5: Enolase, gene eno (Caur_3808), UniProt A9WCM4, EC 4.2.1.11
  (2R)-2-phosphoglycerate <=> phosphoenolpyruvate + H2O [RHEA:10164] PMID:26082925
  Cofactors: Mg(2+)
  Location: Cytoplasm. Secreted. Cell surface
  Evidence for the pathway: by sequence model
